# Retn
Organism: Mus musculus
Protein name: Resistin

Receptors in cell-cell communication lists:
- Tlr4 (Toll-like receptor 4): listed by CellChatDB v2, CellTalkDB, ConnectomeDB2025, LIANA mouse consensus; RESISTIN signalling; secreted signaling; inferred from the human pair; PMID 30809105, 26917360, 19754671
- Cap1 (Adenylyl cyclase-associated protein 1): listed by CellChatDB v2, LIANA mouse consensus; RESISTIN signalling; secreted signaling; PMID 30809105
- Gpr25 (C-X-C chemokine receptor GPR25): listed by LIANA mouse consensus